# Endoplasmic reticulum;Plasma membrane
Organism: Homo sapiens
Source: HPA subcellular, additional location

Members (3):
1. CTSF, PLCD4, SYVN1